diphenyldiselenide
Oryctolagus cuniculus, Comparative Toxicogenomics Database, MeSH C061132

Diphenyldiselenide affects the expression of protein:
- ALAD (PMID 20629041)

Diphenyldiselenide results in decreased expression of protein:
- GSR (PMID 20629041)

Effects on cell and tissue processes:
- diphenyldiselenide results in increased lipid droplet formation, in Liver (PMID 20629041)
- diphenyldiselenide results in decreased lipid oxidation, in Cerebellum (PMID 20629041)
- diphenyldiselenide results in decreased lipid oxidation, in Kidney (PMID 20629041)
- [diphenyldiselenide results in decreased lipid oxidation] which results in decreased abundance of Thiobarbituric Acid Reactive Substances, in Cerebellum (PMID 20629041)
- [diphenyldiselenide results in decreased lipid oxidation] which results in decreased abundance of Thiobarbituric Acid Reactive Substances, in Kidney (PMID 20629041)
- diphenyldiselenide results in increased positive regulation of glutathione biosynthetic process, in Hippocampus (PMID 20629041)
- diphenyldiselenide results in increased positive regulation of glutathione biosynthetic process, in Kidney (PMID 20629041)
- diphenyldiselenide results in increased positive regulation of glutathione biosynthetic process, in Heart (PMID 20629041)
- diphenyldiselenide results in increased positive regulation of glutathione biosynthetic process, in Muscles (PMID 20629041)
- diphenyldiselenide results in increased positive regulation of glutathione biosynthetic process, in Blood (PMID 20629041)
- diphenyldiselenide results in increased positive regulation of glutathione peroxidase activity, in Heart (PMID 20629041)
- diphenyldiselenide results in increased positive regulation of glutathione peroxidase activity, in Muscles (PMID 20629041)
